OR2V2 (olfactory receptor, family 2, subfamily V, member 2)
Signalling relations curated in SPIKE. Organism: Homo sapiens.

Member of: Olfactory receptors-F2 (family)